Primary-Alcohols (cpd27914) in ModelSEED biochemistry

formula CH3OR, charge 0; SMILES *CO

MetaCyc Primary-Alcohols

Formed in:
- H2O + 1-Haloalkanes <=> Halides + Primary-Alcohols (rxn19882, EC 3.8.1.5)
- H+ + Fatty-Aldehydes + NADH-P-OR-NOP <=> NAD-P-OR-NOP + Primary-Alcohols (rxn28151, EC 1.1.1.2)
- NADPH + 3 H+ + Fatty-Acyl-CoA <=> NADP + CoA + Primary-Alcohols (rxn28952, EC 1.2.1.-)
- H2O + 1-Haloalkanes <=> H+ + Halide + Primary-Alcohols (rxn47154)
Consumed in:
- NAD + Primary-Alcohols <=> NADH + H+ + Aldehydes (rxn19086, EC 1.1.1.1)
- O2 + Primary-Alcohols <=> H2O2 + Aldehydes (rxn19098, EC 1.1.3.13)
- Acceptor + Primary-Alcohols <=> Aldehydes + Donor-H2 (rxn19131, EC 1.1.99.20)
- 2 Cytochromes-CL-Ox + Primary-Alcohols <=> 2 H+ + Aldehydes + 2 Cytochromes-CL-Red (rxn21641, EC 1.1.2.7)
- 2 Cytochromes-C550-Ox + Primary-Alcohols <=> 2 H+ + Aldehydes + 2 Cytochromes-C550-Red (rxn21643, EC 1.1.2.8)
- Oxidized-Azurins + Primary-Alcohols <=> 2 H+ + Aldehydes + Reduced-Azurins (rxn21646, EC 1.1.9.1)
- 2 Oxidized-Azurins + Primary-Alcohols <=> 2 H+ + Aldehydes + 2 Reduced-Azurins (rxn43205, EC 1.1.9.1)